ModelSEED biochemistry: compounds

asc-omegaC5-CoA (cpd37999): formula C32H50N7O21P3S, charge -4; SMILES C[C@@H]1O[C@@H](OCCCCC(=O)SCCNC(=O)CCNC(=O)[C@H](O)C(C)(C)COP(=O)([O-])OP(=O)([O-])OC[C@H]2O[C@@H](n3cnc4c(N)ncnc43)[C@H](O)[C@@H]2OP(=O)([O-])[O-])[C@H](O)C[C@H]1O; InChIKey OJJVYBQJWBBERR-XKGQWQQESA-J; synonyms 5-[(3,6-dideoxy-alpha-L-arabino-hexopyranosyl)oxy]pentanoyl-CoA(4-); 5-[(3,6-dideoxy-alpha-L-arabino-hexopyranosyl)oxy]pentanoyl-coenzyme A(4-); oscr#9-coenzyme A; ChEBI 140060; reaction: O2 + asc-omegaC5-CoA => H2O2 + asc-omegaDeltaC5-CoA (rxn56048)
O(3)-[N-acetyl-beta-D-glucosaminyl-(1->2)-alpha-D-mannosyl]-L-serine residue (cpd38000): formula C17H29N2O12R2, charge 1; SMILES *[NH2+][C@@H](CO[C@H]1O[C@H](CO)[C@@H](O)[C@H](O)[C@@H]1O[C@@H]1O[C@H](CO)[C@@H](O)[C@H](O)[C@H]1NC(C)=O)C(*)=O; synonyms O(3)-[beta-D-GlcNAc-(1->2)-alpha-D-Man]-L-Ser residue; ChEBI 140080
2-octanoyl-sn-glycero-3-phosphocholine (cpd38001): formula C16H34NO7P, charge 0; SMILES CCCCCCCC(=O)O[C@H](CO)COP(=O)([O-])OCC[N+](C)(C)C; InChIKey JUUIDMXSEXFSAB-OAHLLOKOSA-N; synonyms (2R)-3-hydroxy-2-(octanoyloxy)propyl 2-(trimethylazaniumyl)ethyl phosphate; LPC(0:0/8:0); PC(0:0/8:0); lysophosphatidylcholine 0:0/8:0; ChEBI 140082; reaction: 1,2-dioctanoyl-sn-glycero-3-phosphocholine + all-trans-retinol--[retinol-binding protein] <=> 2-octanoyl-sn-glycero-3-phosphocholine + all-trans-retinyl octanoate + apo--[retinol-binding protein] (rxn54056)
O(3)-[N-acetyl-beta-D-glucosaminyl-(1->2)-alpha-D-mannosyl]-L-threonine residue (cpd38002): formula C18H31N2O12R2, charge 1; SMILES *[NH2+][C@H](C(*)=O)[C@@H](C)O[C@H]1O[C@H](CO)[C@@H](O)[C@H](O)[C@@H]1O[C@@H]1O[C@H](CO)[C@@H](O)[C@H](O)[C@H]1NC(C)=O; synonyms O(3)-[beta-D-GlcNAc-(1->2)-alpha-D-Man]-L-Thr residue; ChEBI 140083
all-trans-retinyl octanoate (cpd38003): formula C28H44O2, charge 0; SMILES CCCCCCCC(=O)OC/C=C(C)/C=C/C=C(C)/C=C/C1=C(C)CCCC1(C)C; InChIKey AWGMQQGZWRIUJI-UBMBPVGBSA-N; synonyms (2E,4E,6E,8E)-3,7-dimethyl-9-(2,6,6-trimethylcyclohex-1-en-1-yl)nona-2,4,6,8-tetraen-1-yl octanoate; O(15)-octanoylretinol; retinyl octanoate; vitamin A octanoate; ChEBI 140084; reaction: 1,2-dioctanoyl-sn-glycero-3-phosphocholine + all-trans-retinol--[retinol-binding protein] <=> 2-octanoyl-sn-glycero-3-phosphocholine + all-trans-retinyl octanoate + apo--[retinol-binding protein] (rxn54056)
O(3)-{N-acetyl-beta-D-glucosaminyl-(1->2)-[N-acetyl-beta-D-glucosaminyl-(1->6)]-alpha-D-mannosyl}-L-serine residue (cpd38004): formula C25H42N3O17R2, charge 1; SMILES *[NH2+][C@@H](CO[C@H]1O[C@H](CO[C@@H]2O[C@H](CO)[C@@H](O)[C@H](O)[C@H]2NC(C)=O)[C@@H](O)[C@H](O)[C@@H]1O[C@@H]1O[C@H](CO)[C@@H](O)[C@H](O)[C@H]1NC(C)=O)C(*)=O; synonyms O(3)-{beta-D-GlcNAc-(1->2)-[beta-D-GlcNAc-(1->6)]-alpha-D-Man}-L-Ser residue; ChEBI 140085
O(3)-{N-acetyl-beta-D-glucosaminyl-(1->2)-[N-acetyl-beta-D-glucosaminyl-(1->6)]-alpha-D-mannosyl}-L-threonine residue (cpd38005): formula C26H44N3O17R2, charge 1; SMILES *[NH2+][C@H](C(*)=O)[C@@H](C)O[C@H]1O[C@H](CO[C@@H]2O[C@H](CO)[C@@H](O)[C@H](O)[C@H]2NC(C)=O)[C@@H](O)[C@H](O)[C@@H]1O[C@@H]1O[C@H](CO)[C@@H](O)[C@H](O)[C@H]1NC(C)=O; synonyms O(3)-{beta-D-GlcNAc-(1->2)-[beta-D-GlcNAc-(1->6)]-alpha-D-Man}-L-Thr residue; ChEBI 140087
2-dodecanoyl-sn-glycero-3-phosphocholine (cpd38006): formula C20H42NO7P, charge 0; SMILES CCCCCCCCCCCC(=O)O[C@H](CO)COP(=O)([O-])OCC[N+](C)(C)C; InChIKey GLSCDHQUIDQFRP-LJQANCHMSA-N; synonyms (2R)-2-(dodecanoyloxy)-3-hydroxypropyl 2-(trimethylazaniumyl)ethyl phosphate; 2-lauroyl-sn-glycero-3-phosphocholine; LPC(0:0/12:0); PC(0:0/12:0); lysophosphatidylcholine 0:0/12:0; ChEBI 140088; reaction: dilauroyl lecithin + all-trans-retinol--[retinol-binding protein] <=> 2-dodecanoyl-sn-glycero-3-phosphocholine + all-trans-retinyl dodecanoate + apo--[retinol-binding protein] (rxn54058)
all-trans-retinyl dodecanoate (cpd38007): formula C32H52O2, charge 0; SMILES CCCCCCCCCCCC(=O)OC/C=C(C)/C=C/C=C(C)/C=C/C1=C(C)CCCC1(C)C; InChIKey ZGISOPBIAXHOTQ-OUGXGHBNSA-N; synonyms (2E,4E,6E,8E)-3,7-dimethyl-9-(2,6,6-trimethylcyclohex-1-en-1-yl)nona-2,4,6,8-tetraen-1-yl dodecanoate; O(15)-dodecanoylretinol; all-trans retinyl laurate; all-trans-retinyl laurate; retinol laurate; retinyl dodecanoate; retinyl laurate; vitamin A dodecanoate; ChEBI 140089; reaction: dilauroyl lecithin + all-trans-retinol--[retinol-binding protein] <=> 2-dodecanoyl-sn-glycero-3-phosphocholine + all-trans-retinyl dodecanoate + apo--[retinol-binding protein] (rxn54058)
N(4)-{alpha-Neu5Ac-(2->6)-beta-D-Gal-(1->4)-beta-D-GlcNAc-(1->2)-[beta-D-Gal-(1->4)-beta-D-GlcNAc-(1->4)]-alpha-D-Man-(1->3)-[alpha-Neu5Ac-(2->3)-beta-D-Gal-(1->4)-beta-D-GlcNAc-(1->2)-[beta-D-Gal-(1->4)-beta-D-GlcNAc-(1->6)]-alpha-D-Man-(1->6)]-beta-D-Man-(1->4)-beta-D-GlcNAc-(1->4)-beta-D-GlcNAc}-L-asparagine residue (cpd38008): formula C116H187N10O83R2, charge -1; SMILES *[NH2+][C@@H](CC(=O)N[C@@H]1O[C@H](CO)[C@@H](O[C@@H]2O[C@H](CO)[C@@H](O[C@@H]3O[C@H](CO[C@H]4O[C@H](CO[C@@H]5O[C@H](CO)[C@@H](O[C@@H]6O[C@H](CO)[C@H](O)[C@H](O)[C@H]6O)[C@H](O)[C@H]5NC(C)=O)[C@@H](O)[C@H](O)[C@@H]4O[C@@H]4O[C@H](CO)[C@@H](O[C@@H]5O[C@H](CO)[C@H](O)[C@H](O[C@]6(C(=O)[O-])C[C@H](O)[C@@H](NC(C)=O)[C@H]([C@H](O)[C@H](O)CO)O6)[C@H]5O)[C@H](O)[C@H]4NC(C)=O)[C@@H](O)[C@H](O[C@H]4O[C@H](CO)[C@@H](O[C@@H]5O[C@H](CO)[C@@H](O[C@@H]6O[C@H](CO)[C@H](O)[C@H](O)[C@H]6O)[C@H](O)[C@H]5NC(C)=O)[C@H](O)[C@@H]4O[C@@H]4O[C@H](CO)[C@@H](O[C@@H]5O[C@H](CO[C@]6(C(=O)[O-])C[C@H](O)[C@@H](NC(C)=O)[C@H]([C@H](O)[C@H](O)CO)O6)[C@H](O)[C@H](O)[C@H]5O)[C@H](O)[C@H]4NC(C)=O)[C@@H]3O)[C@H](O)[C@H]2NC(C)=O)[C@H](O)[C@H]1NC(C)=O)C(*)=O; ChEBI 140168
N(4)-{beta-D-Gal-(1->4)-beta-D-GlcNAc-(1->2)-[beta-D-Gal-(1->4)-beta-D-GlcNAc-(1->4)]-alpha-D-Man-(1->3)-[alpha-Neu5Ac-(2->3)-beta-D-Gal-(1->4)-beta-D-GlcNAc-(1->2)-[beta-D-Gal-(1->4)-beta-D-GlcNAc-(1->6)]-alpha-D-Man-(1->6)]-beta-D-Man-(1->4)-beta-D-GlcNAc-(1->4)-beta-D-GlcNAc}-L-asparagine residue (cpd38009): formula C105H171N9O75R2, charge 0; SMILES *[NH2+][C@@H](CC(=O)N[C@@H]1O[C@H](CO)[C@@H](O[C@@H]2O[C@H](CO)[C@@H](O[C@@H]3O[C@H](CO[C@H]4O[C@H](CO[C@@H]5O[C@H](CO)[C@@H](O[C@@H]6O[C@H](CO)[C@H](O)[C@H](O)[C@H]6O)[C@H](O)[C@H]5NC(C)=O)[C@@H](O)[C@H](O)[C@@H]4O[C@@H]4O[C@H](CO)[C@@H](O[C@@H]5O[C@H](CO)[C@H](O)[C@H](O[C@]6(C(=O)[O-])C[C@H](O)[C@@H](NC(C)=O)[C@H]([C@H](O)[C@H](O)CO)O6)[C@H]5O)[C@H](O)[C@H]4NC(C)=O)[C@@H](O)[C@H](O[C@H]4O[C@H](CO)[C@@H](O[C@@H]5O[C@H](CO)[C@@H](O[C@@H]6O[C@H](CO)[C@H](O)[C@H](O)[C@H]6O)[C@H](O)[C@H]5NC(C)=O)[C@H](O)[C@@H]4O[C@@H]4O[C@H](CO)[C@@H](O[C@@H]5O[C@H](CO)[C@H](O)[C@H](O)[C@H]5O)[C@H](O)[C@H]4NC(C)=O)[C@@H]3O)[C@H](O)[C@H]2NC(C)=O)[C@H](O)[C@H]1NC(C)=O)C(*)=O; ChEBI 140169
N(4)-{beta-D-Gal-(1->4)-beta-D-GlcNAc-(1->2)-[beta-D-Gal-(1->4)-beta-D-GlcNAc-(1->4)]-alpha-D-Man-(1->3)-[beta-D-Gal-(1->4)-beta-D-GlcNAc-(1->2)-[beta-D-Gal-(1->4)-beta-D-GlcNAc-(1->6)]-alpha-D-Man-(1->6)]-beta-D-Man-(1->4)-beta-D-GlcNAc-(1->4)-beta-D-GlcNAc}-L-asparagine residue (cpd38010): formula C94H155N8O67R2, charge 1; SMILES *[NH2+][C@@H](CC(=O)N[C@@H]1O[C@H](CO)[C@@H](O[C@@H]2O[C@H](CO)[C@@H](O[C@@H]3O[C@H](CO[C@H]4O[C@H](CO[C@@H]5O[C@H](CO)[C@@H](O[C@@H]6O[C@H](CO)[C@H](O)[C@H](O)[C@H]6O)[C@H](O)[C@H]5NC(C)=O)[C@@H](O)[C@H](O)[C@@H]4O[C@@H]4O[C@H](CO)[C@@H](O[C@@H]5O[C@H](CO)[C@H](O)[C@H](O)[C@H]5O)[C@H](O)[C@H]4NC(C)=O)[C@@H](O)[C@H](O[C@H]4O[C@H](CO)[C@@H](O[C@@H]5O[C@H](CO)[C@@H](O[C@@H]6O[C@H](CO)[C@H](O)[C@H](O)[C@H]6O)[C@H](O)[C@H]5NC(C)=O)[C@H](O)[C@@H]4O[C@@H]4O[C@H](CO)[C@@H](O[C@@H]5O[C@H](CO)[C@H](O)[C@H](O)[C@H]5O)[C@H](O)[C@H]4NC(C)=O)[C@@H]3O)[C@H](O)[C@H]2NC(C)=O)[C@H](O)[C@H]1NC(C)=O)C(*)=O; ChEBI 140170
a (3R,4R)-4,2'-dihydroxyisoflavan (cpd38012): formula C15H4O3R10, charge 0; SMILES *c1c(*)c(*)c([C@]2(*)C(*)Oc3c(*)c(*)c(*)c(*)c3[C@@H]2O)c(O)c1*; ChEBI 140181; reaction: NADP + a (3R,4R)-4,2'-dihydroxyisoflavan <=> NADPH + H+ + a (3R)-2'-hydroxyisoflavanone (rxn54067)
a (3R)-2'-hydroxyisoflavanone (cpd38013): formula C15H2O3R10, charge 0; SMILES *c1c(*)c(*)c([C@@]2(*)C(=O)c3c(*)c(*)c(*)c(*)c3OC2*)c(O)c1*; ChEBI 140183; reaction: NADP + a (3R,4R)-4,2'-dihydroxyisoflavan <=> NADPH + H+ + a (3R)-2'-hydroxyisoflavanone (rxn54067)
21-phosphorifampicin (cpd38014): formula C43H57N4O15P, charge -2; SMILES CO[C@H]1/C=C/O[C@@]2(C)Oc3c(C)c(O)c4c(O)c(c(/C=N/N5CCN(C)CC5)c(O)c4c3C2=O)NC(=O)/C(C)=C\C=C\[C@H](C)[C@H](OP(=O)([O-])[O-])[C@@H](C)[C@@H](O)[C@@H](C)[C@H](OC(C)=O)[C@@H]1C; InChIKey DLPFYGTUMXCNLJ-WSSVZIAPSA-L; synonyms (2S,12Z,14E,16S,17S,18S,19S,20R,21S,22R,23S,24E)-21-(acetyloxy)-6,9,19-trihydroxy-23-methoxy-2,4,12,16,18,20,22-heptamethyl-8-{(E)-[(4-methylpiperazin-4-ium-1-yl)imino]methyl}-5-oxido-1,11-dioxo-1,2-dihydro-2,7-(epoxypentadeca[1,11,13]trienoimino)naphtho[2,1-b]furan-17-yl phosphate; ChEBI 140195; reaction: H2O + ATP + Rifampin => Phosphate + AMP + 2 H+ + 21-phosphorifampicin (rxn54072)
sordaricin (cpd38015): formula C20H27O4, charge -1; SMILES CC(C)C1=C[C@H]2C[C@@]3(C=O)[C@@H]4CC[C@@H](C)[C@H]4C[C@@]2(CO)[C@]13C(=O)[O-]; InChIKey QIMCUSGGYZHVEF-QRXQBHAMSA-M; synonyms (1R,3aR,4S,4aR,7R,7aR,8aS)-4-formyl-8a-(hydroxymethyl)-7-methyl-3-(propan-2-yl)-4,4a,5,6,7,7a,8,8a-octahydro-1,4-methano-s-indacene-3a(1H)-carboxylate; ChEBI 140232; reaction: GDP-6-deoxy-alpha-D-altrose + sordaricin <=> GDP + H+ + 4'-O-demethylsordarin (rxn48680)
4'-O-demethylsordarin (cpd38016): formula C26H37O8, charge -1; SMILES CC(C)C1=C[C@H]2C[C@@]3(C=O)[C@@H]4CC[C@@H](C)[C@H]4C[C@@]2(CO[C@@H]2O[C@H](C)[C@@H](O)[C@@H](O)[C@@H]2O)[C@]13C(=O)[O-]; InChIKey YTWDSZAPPKUSFS-HIPFSOJFSA-M; synonyms (1R,3aR,4S,4aR,7R,7aR,8aS)-8a-{[(6-deoxy-beta-D-altropyranosyl)oxy]methyl}-4-formyl-7-methyl-3-(propan-2-yl)-4,4a,5,6,7,7a,8,8a-octahydro-1,4-methano-s-indacene-3a(1H)-carboxylate; ChEBI 140233; reaction: GDP-6-deoxy-alpha-D-altrose + sordaricin <=> GDP + H+ + 4'-O-demethylsordarin (rxn48680)
a 5-hydroxy anthocyanidin (cpd38017): formula C15H5O2R6, charge 1; SMILES *c1cc2c(O)c(*)c(*)cc2[o+]c1-c1cc(*)c(*)c(*)c1; synonyms 5-hydroxyanthocyanidin cation; 5-hydroxyanthocyanidin cations; ChEBI 140277; reaction: UDP-glucose + a 5-hydroxy anthocyanidin <=> UDP + H+ + an anthocyanin 5-O-beta-D-glucoside (rxn54074)
an anthocyanin 5-O-beta-D-glucoside (cpd38018): formula C21H15O7R6, charge 1; SMILES *c1cc2c(O[C@@H]3O[C@H](CO)[C@@H](O)[C@H](O)[C@H]3O)c(*)c(*)cc2[o+]c1-c1cc(*)c(*)c(*)c1; synonyms 5-hydroxyanthocyanin O-beta-D-glucosides; 5-hydroxyanthocyanin beta-D-glucoside; 5-hydroxyanthocyanin beta-D-glucosides; ChEBI 140278; reaction: UDP-glucose + a 5-hydroxy anthocyanidin <=> UDP + H+ + an anthocyanin 5-O-beta-D-glucoside (rxn54074)
a deoxyribonucleotide residue (cpd38019): formula C5H7O5PR3, charge -1; SMILES *O[C@H]1C[C@H](*)O[C@@H]1COP(*)(=O)[O-]; ChEBI 140284
a methylphosphotriester deoxyribonucleoside residue (cpd38020): formula C6H10O5PR3, charge 0; SMILES *O[C@H]1C[C@H](*)O[C@@H]1COP(*)(=O)OC; synonyms methyl-PTE deoxyribonucleoside residue; ChEBI 140286
a 4'-methoxyflavanone (cpd38023): formula C16H5O3R9, charge 0; SMILES *c1c(*)c(*)c2c(c1*)OC(c1c(*)c(*)c(OC)c(*)c1*)C(*)C2=O; synonyms 2-(4-methoxyphenyl)-2,3-dihydro-4H-chromen-4-one; ChEBI 140332; reaction: S-Adenosyl-L-methionine + 4prime-Hydroxyflavanones <=> S-Adenosyl-homocysteine + H+ + a 4'-methoxyflavanone (rxn50028)
(7S,17S)-dihydroperoxy-(4Z,8E,10Z,13Z,15E,19Z)-docosahexaenoate (cpd38024): formula C22H31O6, charge -1; SMILES CC/C=C\C[C@@H](/C=C/C=C\C/C=C\C=C\[C@H](C/C=C\CCC(=O)[O-])OO)OO; InChIKey NQUUEKCCEOGKDL-XGTWDWJNSA-M; synonyms (4Z,7S,8E,10Z,13Z,15E,17S,19Z)-7,17-bis(hydroperoxy)docosahexaenoate; 7(S),17(S)-diHpDHA(1-); 7(S),17(S)-dihydroperoxydocosahexaenoate; 7S,17S-diH(P)DHA(1-); ChEBI 140349; reaction: O2 + (7S)-hydroperoxy-(4Z,8E,10Z,13Z,16Z,19Z)-docosahexaenoate => (7S,17S)-dihydroperoxy-(4Z,8E,10Z,13Z,15E,19Z)-docosahexaenoate (rxn55740)
a 7-methoxyisoflavone (cpd38025): formula C16H3O3R9, charge 0; SMILES *c1oc2c(*)c(OC)c(*)c(*)c2c(=O)c1-c1c(*)c(*)c(*)c(*)c1*; ChEBI 140356; reaction: S-Adenosyl-L-methionine + a 7-hydroxyisoflavone <=> S-Adenosyl-homocysteine + a 7-methoxyisoflavone (rxn49173)